A pathway in Drosophila melanogaster.

Interactions:
- mRNA capping leads to Spt5; 5; 5; 3; iPo; 5; 3; Primary RNA transcript; Rnmt (methyltransferase); Polr2a
- Spt5; 5; 5; 3; iPo; 5; 3; Primary RNA transcript; Rnmt (methyltransferase); Polr2a leads to pre-mRNA; 3; 5 G cap; hnRNPs
- pre-mRNA; 3; 5 G cap; hnRNPs leads to exon 1; SR-binding sites; U1 snRNP; AG; exon 2; SR-binding sites; YYYY; 35; 5; A; 3; U2AF; GU; 65; U2 snRNP
- exon 1; SR-binding sites; U1 snRNP; AG; exon 2; SR-binding sites; YYYY; 35; 5; A; 3; U2AF; GU; 65; U2 snRNP leads to exon 2; YYYY; exon 1; U4/U6; AG; U5; 3; 5; A
- exon 1; SR-binding sites; U1 snRNP; AG; exon 2; SR-binding sites; YYYY; 35; 5; A; 3; U2AF; GU; 65; U2 snRNP leads to Regulation of Alternative splicing
- exon 2; YYYY; exon 1; U4/U6; AG; U5; 3; 5; A leads to 3; U4; A; U6; U2; exon 1; U1; exon 2; UG; AG; 5; YYYY; U5
- 3; U4; A; U6; U2; exon 1; U1; exon 2; UG; AG; 5; YYYY; U5 leads to AG; 5; exon 1; exon 2; UG; YYYY; 3
- AG; 5; exon 1; exon 2; UG; YYYY; 3 leads to exon 1; 3; exon 2; AG; 5
- CA leads to AAUAAA
- AAUAAA leads to degraded
- 5 -- 5
- 5 -- 3
- 3; exon 2; exon 1; 5 leads to Poly(A)pb II; CA; AAUAAA; CF II; CstF; 5; Poly(A) pol; CFI (ATP)
- Poly(A)pb II; CA; AAUAAA; CF II; CstF; 5; Poly(A) pol; CFI (ATP) leads to AAAAAAA; 3; 5; degraded; P-; Pi
- A -- AG
- CG10418 -- snRNP Sm core complex
- GU -- AG
- U2 -- exon 1
- A -- exon 2
- Kinases Phosphorylating RS domains? leads to SR-kinases
- 3 -- 3
- 5 G cap -- 5 G cap
- 5 G cap -- 3

Also drawn, without a connecting line: RpII215 (Polr2A); CG3689 (Cpsf5); cpsf (Cpsf160); CstF-50 (CstF50); l(2)35Bd (Rnmt); Pabp2; CG1957 (Cpsf100); CstF-64 (CstF64); Spt5; CG7698 (Cpsf73); CSTF2; mRNA-capping-enzyme; CG5970 (cbc); U1 snRNA; hrg; mle; Clp; su(f); Cbp80; snRNP70K (snRNP-U1-70K); U2af50; NCBP2; snf; SF2; B52; caz; CG4896; METTL3; SmB; CG18591 (SmE); SC35; xl6 (x16); yps; CG5198 (holn1); snRNP69D (SmD1); DebB (SmF); Rbp1; SFRS9; SF4; SMC1; CG1249 (SmD2); CG9742 (SNRPG); SFRS5; SmD3; Hrb87F; HNRPH1; HNRPA3P1; HNRPH2; HNRPA2B1; HNRPK; HNRPAB; sm; RNU2; HNRPC; CG9373 (rump); SFRS4; CG6015; U2A; CG2807 (Sf3b1); HNRPD; CG17838 (Syp); CG10375; SNRPB2; CG3605 (Sf3b2); RBMX; CG16941 (Sf3a1); l(1)G0007 (Prp16); CG8877 (Prp8); CG13900 (Sf3b3); CG10754 (Sf3a2); Spx; CG9548 (Phf5a); noi; heph; CG11985 (Sf3b5); CLK1; Ddx1; Dcr-1; Doa; DDX20; CLK3; CG8241 (pea); CLK4; CG11107 (Dhx15); bru-2 (bru2); Rnu6; U5 snRNA; CG4849; U4 snRNA; CG7028 (Prp4k); CG10689 (l(2)37Cb); CG11266 (Caper); SSFA1; CG3058 (Dim1); CG10418; NONO; CG6322 (U4-U6-60K); CG3436; CG10354 (Rat1); bru-3 (bru3); CG6841 (Prp6); CG9924 (rdx); aret (bru1); CG7757 (Prp3); PTBP2; FNBP3; CG17540 (Spf45); HRMT1L2; CG13277 (LSm7); Art8; SNRPN; SFRS10; PCBP2; sbr; Srp54; SFRS14; CG6695; bai; FUSIP1; SRm160 (Srrm1)

Genes and proteins (85): Srp54, Sf3b2, Srrm1, cbc, Prp6, Mettl3, Cpsf160, Cbp80, CstF50, hrg, bai, x16, Caper, CG10418, l(2)37Cb, bru3, Prp8, SmD2, U2A, Cpsf73, CG6015, Cpsf5, Phf5a, SmD1, Spx, Sf3a1, SmF, Hrb87F, Art8, CstF64, Spt5, Spf45, noi, U4-U6-60K, SmB, CG6695, Cpsf100, rdx, bru2, Prp3, snf, LSm7, Pabp2, Syp, mle, holn1, SF2, Sf3b5, Dcr-1, mRNA-cap, heph, su(f), Rat1, CG10375, CG4896, SC35, Prp16, Polr2A, sbr, bru1, snRNP-U1-70K, Doa, pea, yps, Sf3a2, Ddx1, caz, CG4849, sm, SmD3, Sf3b1, Prp4k, SNRPG, CG3436, Rnmt, Dhx15, SmE, rump, Clp, SMC1, U2af50, Rbp1, B52, Dim1, Sf3b3

Metabolites: GMP (HMDB0001397), ATP (CAS 1927-31-7)

This is the pathway: mRNA processing
Organism: Drosophila melanogaster. WikiPathways WP142.
Classified as: spliceosome pathway

This process describes the conversion of precursor messenger RNA into mature messenger RNA (mRNA). The pre-mRNA molecule undergoes three main modifications. These modifications are 5' capping, 3' polyadenylation, and RNA splicing, which occur in the cell nucleus before the RNA is translated.

5' Capping: Capping of the pre-mRNA involves the addition of 7-methylguanosine (m7G) to the 5' end. The cap protects the 5' end of the primary RNA transcript from attack by ribonucleases that have specificity to the 3'5' phosphodiester bonds.

3' Processing: The pre-mRNA processing at the 3' end of the RNA molecule involves cleavage of its 3' end and then the addition of about 200 adenine residues to form a poly(A) tail. As the poly(A) tails is synthesised, it binds multiple copies of poly(A) binding protein, which protects the 3'end from ribonuclease digestion.

Splicing: RNA splicing is the process by which introns, regions of RNA that do not code for protein, are removed from the pre-mRNA and the remaining exons connected to re-form a single continuous molecule.

Description adapted from Wikipedia: http://en.wikipedia.org/wiki/Post-transcriptional_modification

Gene lists from obtained from InterPro 9-23-2003: Mm_RNA-binding region RNP-1  (RNA recognition motif)

Adapted from http://www.reactome.org.

Diagram labels: Note: New participating members shown at each step; mRNA Capping; Processing of Intron-Containing Pre-mRNA; mRNA splicing (major pathway); CF I; Poly(A)-binding protein II; Formation of the Spliceosomal E complex; CF II; Poly(A) polymerase alpha; Internal methylation of mRNA; U1 snRNP; U2AF; RNA helicase A; Cap Binding; Serine/Argenine Rich Proteins(SR); Additional Factors; Methylation of mRNA; snRNP Sm core complex; Formation of pre-mRNPs; heterogeneous nuclear ribonucleoproteins; Formation of the Spliceosomal A complex; YYYY; U2 snRNP; SR-proteins; U2 snRNPs; splicing factor SF3B; splicing factor SF3A; RNA helicase; SF3b14b; Accessory Proteins; SR protein kinases; RNAi pathway; Formation of the Spliceosomal B complex; U4:U5:U6 tri-snRNP complex; U4 snRNP; U6 snRNP; U5 snRNP; mRNA splice site selection; Formation of the active Spliceosomal C complex; hnRNP regulators; Additional SR proteins; Putative Alternative Splicing; SR-phosphatases; intron; Regulators; Formation of the Spliceosomal C complex
Notes on components:
- Srp54: PMID: 14559993. SRrp86 is a unique member of the SR protein superfamily containing one RNA recognition motif and two serine-arginine (SR)-rich domains separated by an unusual glutamic acid-lysine (EK)-rich region. Previously, we showed that SRrp86 could regulate alternative splicing by both positively and negatively modulating the activity of other SR proteins and that the unique EK domain could inhibit both constitutive and alternative splicing. These functions were most consistent with the model in which SRrp86 functions by interacting with and thereby modulating the activity of target proteins. To identify the specific proteins that interact with SRrp86, we used a yeast two-hybrid library screen and immunoprecipitation coupled to mass spectrometry. We show that SRrp86 interacts with all of the core SR proteins, as well as a subset of other splicing regulatory proteins, including SAF-B, hnRNP G, YB-1, and p72. In contrast to previous results that showed activation of SRp20 by SRrp86, we now show that SAF-B, hnRNP G, and 9G8 all antagonize the activity of SRrp86. Overall, we conclude that not only does SRrp86 regulate SR protein activity but that it is, in turn, regulated by other splicing factors to control alternative splice site selection.
- RNU2: GenBank sequence: K00027
- SFRS9: PMID: 12738786, PMID: 12024014 (associated with hnRNP A1 splicing)
- SF2: Antagonist splicing factor
- Rnu6: GenBank sequence: M10329
- U5 snRNA: GenBank sequence: AB021173
- U4 snRNA: GenBank sequence: M10328, M18004
- SF4: inferred from: SURP 2, G patch protein, UniProt:O60378
- U1 snRNA: GenBank sequence: J00645